ModelSEED model template for archaea, version 6. Each reaction is followed by the functional roles that bring it into a model.

NADH + O2 + H+ + Tyramine => H2O + NAD + Dopamine (rxn01716; conditional)
Dopamine + Protocatechuatealdehyde <=> H2O + H+ + (S)-Norlaudanosoline (rxn02858; conditional)
S-Adenosyl-L-methionine + (S)-Norlaudanosoline <=> S-Adenosyl-homocysteine + H+ + (S)-6-O-Methylnorlaudanosoline (rxn03529; conditional)
S-Adenosyl-L-methionine + (S)-6-O-Methylnorlaudanosoline <=> S-Adenosyl-homocysteine + H+ + (S)-Nororientaline (rxn03528; conditional)
NAD + Morphine <=> NADH + H+ + Morphinone (rxn02565; conditional)
NADP + Morphine <=> NADPH + H+ + Morphinone (rxn02566; conditional)
NADPH + 1,2-Dehydroreticuline <=> NADP + (R)-Reticuline (rxn03211; conditional)
NADPH + O2 + H+ + (R)-Reticuline => 2 H2O + NADP + Salutaridine (rxn03212; conditional)
NADP + Salutaridinol <=> NADPH + H+ + Salutaridine (rxn03213; conditional)
Acetyl-CoA + Salutaridinol => CoA + Salutaridinol acetate (rxn03231; conditional)
Salutaridinol acetate <=> Acetate + H+ + Thebaine (rxn11618; gapfilling)
NADP + Codeine <=> NADPH + H+ + Codeinone (rxn03473; conditional)
Codeinone <=> Neopinone (rxn03474; gapfilling)
S-Adenosyl-L-methionine + (S)-3'-Hydroxycoclaurine <=> S-Adenosyl-homocysteine + H+ + (S)-Norreticuline (rxn03527; conditional)
S-Adenosyl-L-methionine + (S)-Norreticuline <=> S-Adenosyl-homocysteine + H+ + (+)-Reticuline (rxn03526; conditional)
O2 + (+)-Reticuline => H2O2 + (S)-Scoulerine (rxn02710; conditional)
NADPH + O2 + H+ + (S)-Scoulerine => 2 H2O + NADP + (S)-Cheilanthifoline (rxn02712; conditional)
NADPH + O2 + H+ + (S)-Cheilanthifoline => 2 H2O + NADP + Stylopine (rxn03206; conditional)
S-Adenosyl-L-methionine + Stylopine <=> S-Adenosyl-homocysteine + (S)-cis-N-methylstylopine (rxn03207; conditional)
NADPH + O2 + (S)-cis-N-methylstylopine => H2O + NADP + Protopine (rxn03215; conditional)
NADPH + O2 + H+ + Protopine => H2O + NADP + 6-Hydroxyprotopine (rxn03214; conditional)
6-Hydroxyprotopine <=> 2 H2O + Dihydrosanguinarine (rxn03216; gapfilling)
NADPH + O2 + H+ + Dihydrosanguinarine => H2O + NADP + 10-Hydroxydihydrosanguinarine (rxn03217; conditional)
S-Adenosyl-L-methionine + 10-Hydroxydihydrosanguinarine <=> S-Adenosyl-homocysteine + H+ + Dihydrochelirubine (rxn03221; conditional)
O2 + H+ + Dihydrochelirubine => H2O2 + Chelirubine (rxn03220; conditional)
NADPH + O2 + H+ + 2 (R)-N-Methylcoclaurine => 2 H2O + NADP + Guattegaumerine (rxn03530; conditional)
S-Adenosyl-L-methionine + N-Norreticuline <=> S-Adenosyl-homocysteine + H+ + (R)-Reticuline (rxn03531; conditional)
Tryptamine + Protoemetine <=> H2O + H+ + Deoxytubulosine (rxn04124; gapfilling)
H2O + Protoemetine <=> Ankorine (rxn04126; gapfilling)
2 NADP + (R)-Canadine <=> 2 NADPH + H+ + Berberine (rxn04955; conditional)
O2 + L-Tyrosine + Tetrahydrobiopterin => L-Dopa + 4a-Hydroxytetrahydrobiopterin (rxn04990; conditional)
NADPH + H+ + N-Demethylnarwedine <=> NADP + Norgalanthamine (rxn12088; gapfilling)
S-Adenosyl-L-methionine + Norgalanthamine <=> S-Adenosyl-homocysteine + H+ + Galantamine (rxn12087; conditional)
S-Adenosyl-L-methionine + Isoandrocymbine <=> S-Adenosyl-homocysteine + H+ + O-Methylandrocymbine (rxn12095; conditional)
S-Adenosyl-L-methionine + Floramultine <=> S-Adenosyl-homocysteine + H+ + Kreysigine (rxn12101; conditional)
O2 + 2 Columbamine => 2 H2O + 2 Berberine (rxn00035; conditional)
2 O2 + H+ + (S)-Canadine => 2 H2O2 + Berberine (rxn02067; conditional)
S-Adenosyl-L-methionine + Columbamine <=> S-Adenosyl-homocysteine + H+ + Palmatine (rxn02641; conditional)
2 NADPH + S-Adenosyl-L-methionine + Palmatine <=> 2 NADP + S-Adenosyl-homocysteine + Corydaline (rxn05008; conditional)
2 O2 + H+ + Isocorypalmine => 2 H2O2 + Columbamine (rxn02642; conditional)
S-Adenosyl-L-methionine + (S)-3'-Hydroxy-N-methylcoclaurine <=> S-Adenosyl-homocysteine + H+ + (+)-Reticuline (rxn02711; conditional)
NADPH + O2 + H+ + (+)-Reticuline => 2 H2O + NADP + (S)-Corytuberine (rxn14005; conditional)
S-Adenosyl-L-methionine + (S)-Corytuberine <=> S-Adenosyl-homocysteine + Magnoflorine (rxn14200; conditional)
S-Adenosyl-L-methionine + (S)-Scoulerine <=> S-Adenosyl-homocysteine + H+ + Isocorypalmine (rxn02713; conditional)
S-Adenosyl-L-methionine + Isocorypalmine <=> S-Adenosyl-homocysteine + H+ + Tetrahydropalmatine (rxn02857; conditional)
2 O2 + H+ + Tetrahydropalmatine => 2 H2O2 + Palmatine (rxn13952; conditional)
NADPH + O2 + (S)-N-Methylcanadine => H2O + NADP + Allocryptopine (rxn02715; conditional)
Dopamine + 4-Hydroxyphenylacetaldehyde <=> H2O + H+ + (S)-Norcoclaurine (rxn02997; conditional)
S-Adenosyl-L-methionine + (S)-Norcoclaurine <=> S-Adenosyl-homocysteine + H+ + (S)-Coclaurine (rxn03472; conditional)
S-Adenosyl-L-methionine + (S)-Coclaurine <=> S-Adenosyl-homocysteine + H+ + (S)-N-Methylcoclaurine (rxn03208; conditional)
NADPH + O2 + H+ + (S)-N-Methylcoclaurine + (R)-N-Methylcoclaurine => 2 H2O + NADP + Berbamunine (rxn03210; conditional)
NADPH + O2 + H+ + Isocorypalmine => 2 H2O + NADP + (S)-Canadine (rxn03051; conditional)
S-Adenosyl-L-methionine + (S)-Canadine <=> S-Adenosyl-homocysteine + (S)-N-Methylcanadine (rxn13993; conditional)
O2 + H+ + Dihydrosanguinarine => H2O2 + Sanguinarine (rxn03218; conditional)
S-Adenosyl-L-methionine + 12-Hydroxychelirubine <=> S-Adenosyl-homocysteine + H+ + Dihydromacarpine (rxn03219; conditional)
O2 + H+ + Dihydromacarpine => H2O2 + Macarpine (rxn03261; conditional)
NADPH + O2 + H+ + Dihydrochelirubine => H2O + NADP + 12-Hydroxychelirubine (rxn03222; conditional)
NADPH + O2 + H+ + (R)-N-Methylcoclaurine + (S)-Coclaurine => 2 H2O + NADP + 2'-Norberbamunine (rxn03525; conditional)
NADPH + O2 + H+ + (S)-N-Methylcoclaurine => H2O + NADP + (S)-3'-Hydroxy-N-methylcoclaurine (rxn03997; conditional)
Secologanin + Dopamine <=> H2O + H+ + Deacetylipecoside (rxn04006; conditional)
Secologanin + Dopamine <=> H2O + H+ + Deacetylisoipecoside (rxn04007; conditional)

These steps belong to the pathway Isoquinoline alkaloid biosynthesis.